# MRNIP-MRE11-NBN-RAD50 complex

Organism: Homo sapiens
Source: CORUM
Cell line: HEK293 cells
Purification: anti tag coimmunoprecipitation
Reference: PMID 27568553

Cells depleted of MRNIP display impaired chromatin loading of the MRN complex, resulting in reduced DNA end resection and defective ATM-mediated DNA damage signaling, a reduced ability to repair DNA breaks, and radiation sensitivity. MRNIP phosphorylation on serine 115 leads to its nuclear localization, and this modification is required for MRNIP’s role in promoting genome stability.

Subunits (4):
- RAD50 (RAD50 double strand break repair protein): DNA repair protein RAD50
- MRE11 (MRE11 double strand break repair nuclease): Double-strand break repair protein MRE11
- MRNIP (MRN complex interacting protein): MRN complex-interacting protein
- NBN (nibrin): Nibrin

Functions: nucleus; DNA damage response; positive regulation of DNA repair; DNA repair complex
